Waugh2006 - Diabetic Wound Healing - Macrophage Dynamics (BioModels BIOMD0000000679, file Waugh2006_1.xml)

Organism: Homo sapiens
Publication: PMID 16794927
Annotated as: GO:0061041

This a model from the article:
Macrophage dynamics in diabetic wound dealing.
Waugh HV, Sherratt JA. Bull Math Biol 2006 Jan;68(1):197-207 16794927 ,
Abstract:
Wound healing in diabetes is a complex process, characterised by a chronic inflammation phase. The exact mechanism by which this occurs is not fully understood, and whilst several treatments for healing diabetic wounds exist, very little research has been conducted towards the causes of the extended inflammation phase. We describe a mathematical model which offers a possible explanation for diabetic wound healing in terms of the distribution of macrophage phenotypes being altered in the diabetic patient compared to normal wound repair. As a consequence of this, we put forward a suggestion for treatment based on rectifying the macrophage phenotype imbalance.
This model was taken from the CellML repository and automatically converted to SBML.
The original model was: Waugh HV, Sherratt JA. (2006) - version=1.0
The original CellML model was created by:
Catherine Lloyd
The University of Auckland

Compartments: Wound (size 1) EFO:0005756

Species
- K_T: initial 296.53; fixed; BTO:0000876; GO:0035703
- phi_I: initial 200; fixed; BTO:0000801; CL:0000863
- phi_R: initial 200; fixed; BTO:0000801; NCIT:C17260
- T: initial 6; fixed; PR:000000046

Reactions
1. Migration of monocytes to the wound site phi_I: (nothing) => phi_I
   modifier: K_T (raises the rate)
   rate = COMpartment * Migration_of_monocytes_to_the_wound_sites_phi_I(alpha, K_T)
2. Mitotic division of phi_I: (nothing) => phi_I
   modifier: phi_R
   rate = COMpartment * Mitotic_division_of_phi_I_0(k1, k2, phi_I, phi_R, k3)
3. Mitotic division of phi_R: (nothing) => phi_R
   modifier: phi_I
   rate = COMpartment * Mitotic_division_of_phi_R_0(k1, k2, phi_R, k3, phi_I)
4. Removal of macrophages from the wound site: phi_I => (nothing)
   rate = COMpartment * d1 * phi_I
5. Migration of monocytes to the wound sites phi_R: (nothing) => phi_R
   modifier: K_T (raises the rate)
   rate = COMpartment * Migration_of_monocytes_to_the_wound_sites_phi_R_0(alpha, K_T)
6. Removal of macrophages from wound site: phi_R => (nothing)
   rate = COMpartment * d1 * phi_R
7. Production of T by inflammatory macrophage: (nothing) => T
   modifier: phi_I (raises the rate)
   rate = COMpartment * Production_of_T_by_inflammatory_macrophage_0(k4, phi_I)
8. Decay of T: T => (nothing)
   rate = COMpartment * d2 * T

Rules and equations
- K_T = tau1 * T^3 + tau2 * T^2 + tau3 * T + tau4
- d(phi_I)/dt = alpha * K_T + k1 * k2 * phi_I * (1 - k3 * (phi_I + phi_R)) - d1 * phi_I
- d(phi_R)/dt = (1 - alpha) * K_T + k1 * k2 * phi_R * (1 - k3 * (phi_I + phi_R)) - d1 * phi_R
- d(T)/dt = k4 * phi_I - d2 * T

Functions
- Migration_of_monocytes_to_the_wound_sites_phi_I(alpha, K_T) = alpha * K_T
- Mitotic_division_of_phi_I_0(k1, k2, phi_I, phi_R, k3) = k1 * k2 * phi_I * (1 - k3 * (phi_I + phi_R))
- Mitotic_division_of_phi_R_0(k1, k2, phi_R, k3, phi_I) = k1 * k2 * phi_R * (1 - k3 * (phi_I + phi_R))
- Migration_of_monocytes_to_the_wound_sites_phi_R_0(alpha, K_T) = (1 - alpha) * K_T
- Production_of_T_by_inflammatory_macrophage_0(k4, phi_I) = k4 * phi_I

Parameters
tau1 = -2.47 8.64e-11*m^6/(g³*s); tau2 = 21.94 0.0864*mm³/(g²*s); tau3 = 6.41 1/(11.5741*Mg*s); tau4 = 1.75 1/(0.0115741*m³*s); alpha = 0.8 1; k1 = 0.05 1; k2 = 0.693 1/(0.0115741*ms); k3 = 0.002 0.001*m³; k4 = 0.07 0.0864*µg/s; d1 = 0.2 1/(0.0115741*ms); d2 = 9.1 1/(0.0115741*ms)